Mgat3 (MGI:MGI:104532)
GO-CAM causal activity model. Organism: Mus musculus.

Annotated activities:
- Mgat3 has beta-1,4-mannosylglycoprotein 4-beta-N-acetylglucosaminyltransferase activity [mutant phenotype: PMID 25592972, PMID 26467158]
- Mgat3 has glycosyltransferase activity [direct assay: PMID 24619415]
- Mgat3 acts causally upstream of or within N-acetylglucosamine biosynthetic process [direct assay: PMID 24619415]
- Mgat3 acts causally upstream of or within amyloid-beta metabolic process [mutant phenotype: PMID 25592972]
- Mgat3 acts causally upstream of or within cognition [mutant phenotype: PMID 25592972]
- Mgat3 acts causally upstream of or within positive regulation of protein localization to early endosome [mutant phenotype: PMID 25592972]
- Mgat3 acts causally upstream of or within protein N-linked glycosylation (output PR:000044622) [mutant phenotype: PMID 26467158]
- Mgat3 acts in protein N-linked glycosylation [direct assay: PMID 24619415]
- Mgat3 acts causally upstream of or within negative regulation of lysosomal protein catabolic process [mutant phenotype: PMID 25592972, PMID 26467158]
- Mgat3 acts causally upstream of or within protein N-linked glycosylation (input Bace1) [mutant phenotype: PMID 25592972]
- Mgat3 acts causally upstream of or within cellular response to oxidative stress [mutant phenotype: PMID 26467158]